Candidate Homo sapiens genes, from OCR of the figure and alias matching: ARFIP2, SPTA1, CTSL, NLN, ACSM3

Caption: Tocochromanol biosynthetic pathways in maize. The 2 precursor pathways are represented as black boxes. The 6 quantified compounds are indicated in black nonitalicized text. The names of key a priori genes are italicized at the pathway step(s) catalyzed by their encoded enzyme, with the 13 candidate causal gene loci identified in this study in red text. The 5 genes not previously shown to be associated with tocochromanols in maize grain are red, bolded, and underlined. Compound abbreviations: DMGGBQ, 2,3-dimethyl-5-geranylgeranyl-1,4-benzoquinol; DMPBQ, 2,3-dimethyl-6-phytyl-1,4-benzoquinol; GGDP, geranylgeranyl diphosphate; GG-Chlorophyll, geranylgeranyl-chlorophyll a; HGA, homogentisic acid; HPP, p-hydroxyphenylpyruvate; MEP, methylerythritol 4-phosphate; MGGBQ, 2-methyl-6-geranylgeranyl-1,4-benzoquinol; MPBQ, 2-methyl-6-phytyl-1,4-benzoquinol; Phytyl-DP, phytyl diphosphate; Phytyl-P, phytyl monophosphate; SAM, S-adenosyl-l-methionine; SAH, S-adenosyl-l-homocysteine. Gene abbreviations: 1-deoxy-d-xylulose-5-phosphate synthase (dxs1 and 2); α-/β-hydrolase family protein (vte7); arogenate/prephenate dehydrogenase family protein (arodeH2); phytol kinase (vte5); phytol phosphate kinase (vte6); p-hydroxyphenylpyruvate dioxygenase (hppd1); protochlorophyllide reductase (por1 and 2); homogentisate geranylgeranyltransferase (hggt1); homogentisate phytyltransferase (vte2); MPBQ/MGGBQ methyltransferase (vte3); γ-tocopherol methyltransferase (vte4); S-adenosylmethionine transporter 1 (samt1); tocopherol cyclase (vte1). The vte7 locus consists of tandemly duplicated genes (Zm00001d006778 and Zm00001d006779) in B73 RefGen_v4.
Paper: Combining GWAS and TWAS to identify candidate causal genes for tocochromanol levels in maize grain. Di Wu, et al. Genetics. 2022 Aug;221(4):iyac091. PMC9339294, F1
Pathway figure: Combining GWAS and TWAS to identify candidate causal genes for tocochromanol levels in maize grain
